26S proteasome
Homo sapiens, CORUM

The proteasome is an essential component of the ATP-dependent proteolytic pathway in eukaryotic cells and is responsible for the degradation of most cellular proteins (for reviews see PMID:8811196 and PMID:10872471). It contains a barrel-shaped proteolytic core complex (the 20S proteasome), and is capped at one or both ends by regulatory complexes like the 19S complex (PMID:11812135), modulator (PMID:8621709), PA28 (PMID:9325261) and PA28gamma (PMID:9325261). Interferon-gamma (IFN-gamma) alters the peptide-degrading specificity of proteasomes and produces an immunoproteasome responsible for accelerated processing of nonself endogenous antigens by inducing the replacement of subunits Psmb5, Psmb6 and Psmb7 by Psmb8, Psmb9 and Psmb10, respectively.

Functions: protein binding; nucleus; cytoplasm; ubiquitin-dependent protein catabolic process; response to stress; proteasome-mediated ubiquitin-dependent protein catabolic process
Drugs: In tumor xenografts of living mice, it was shown that bortezomib blocks 26S proteasome function (PMID: 12819780). In a study, it was shown that carfilzomib inhibits the 26S proteasome in peripheral blood mononuclear cells (PMID: 33589757). In a study, it was shown that ixazomib inhibits the 26S proteasome in MDA-MB-468 human breast adenocarcinoma cells (PMID: 31754034).
Cell line: HeLa cells
Purification: coimmunoprecipitation
Reference: PMID 11812135

Subunits (22):
- PSMA1 (proteasome 20S subunit alpha 1): Proteasome subunit alpha type-1
- PSMA2 (proteasome 20S subunit alpha 2): Proteasome subunit alpha type-2
- PSMA3 (proteasome 20S subunit alpha 3): Proteasome subunit alpha type-3
- PSMA4 (proteasome 20S subunit alpha 4): Proteasome subunit alpha type-4
- PSMA5 (proteasome 20S subunit alpha 5): Proteasome subunit alpha type-5
- PSMA6 (proteasome 20S subunit alpha 6): Proteasome subunit alpha type-6
- PSMA7 (proteasome 20S subunit alpha 7): Proteasome subunit alpha type-7
- PSMB1 (proteasome 20S subunit beta 1): Proteasome subunit beta type-1
- PSMB2 (proteasome 20S subunit beta 2): Proteasome subunit beta type-2
- PSMB3 (proteasome 20S subunit beta 3): Proteasome subunit beta type-3
- PSMB4 (proteasome 20S subunit beta 4): Proteasome subunit beta type-4
- PSMB5 (proteasome 20S subunit beta 5): Proteasome subunit beta type-5
- PSMB6 (proteasome 20S subunit beta 6): Proteasome subunit beta type-6
- PSMB7 (proteasome 20S subunit beta 7): Proteasome subunit beta type-7
- PSMC1 (proteasome 26S subunit, ATPase 1): 26S proteasome regulatory subunit 4
- PSMC2 (proteasome 26S subunit, ATPase 2): 26S proteasome regulatory subunit 7
- PSMC3 (proteasome 26S subunit, ATPase 3): 26S proteasome regulatory subunit 6A
- PSMC4 (proteasome 26S subunit, ATPase 4): 26S proteasome regulatory subunit 6B
- PSMC5 (proteasome 26S subunit, ATPase 5): 26S proteasome regulatory subunit 8
- PSMC6 (proteasome 26S subunit, ATPase 6): 26S proteasome regulatory subunit 10B
- PSMD13 (proteasome 26S subunit, non-ATPase 13): 26S proteasome non-ATPase regulatory subunit 13
- PSMD4 (proteasome 26S subunit ubiquitin receptor, non-ATPase 4): 26S proteasome non-ATPase regulatory subunit 4
